Text mining of the figure suggests these Homo sapiens genes: DAO, MPI, GRB2, SRF, NF1, EGFR, EGF, KITLG, KIT, FAF1, CCND1

Caption: (A) The MAPK (ERK) signaling pathway in the KEGG pathway map (hsa04010) where the main path from growth factor to ERK kinase is marked in pink. (B) An example of the network variation map (nt06201) as a collection of network elements that correspond to the main path in (A). Coloring of text indicates: green for reference network element, red for gene variant and purple for viral protein.
Paper: New approach for understanding genome variations in KEGG. Minoru Kanehisa, et al. Nucleic Acids Res. 2019 Jan 8;47(Database issue):D590-D595. PMC6324070, F3
Pathway figure: The MAPK (ERK) signaling pathway in the KEGG pathway map (hsa04010) where the main path from growth factor to ERK kinase is marked in pink
